Pathway figure: Genetic Factors for Coronary Heart Disease and Their Mechanisms: A Meta-Analysis and Comprehensive Review of Common Variants from Genome-Wide Association Studies
Paper: Genetic Factors for Coronary Heart Disease and Their Mechanisms: A Meta-Analysis and Comprehensive Review of Common Variants from Genome-Wide Association Studies. Khairul Anwar Zarkasi, et al. Diagnostics (Basel). 2022 Oct;12(10):2561. PMC9601486, F3

Caption: Selected single-nucleotide polymorphisms from pathway enrichment analysis and their proposed mechanisms with either positive or negative associations leading to coronary heart disease.
